Pathway figure: Regulation of (p)ppGpp metabolism in Gamma-proteobacteria
Paper: Make and break the alarmone: regulation of (p)ppGpp synthetase/hydrolase enzymes in bacteria. Séverin Ronneau, et al. FEMS Microbiol Rev. 2019 Jul;43(4):389-400. PMC6606846, F2
Text mining of the figure suggests these Homo sapiens genes: RELA, MT-TA, HPR

Caption: Regulation of (p)ppGpp metabolism in γ-proteobacteria. (A) Synthetase activity of RelA is triggered by uncharged tRNA in the ribosomal A-site upon amino acid starvation or after intoxication by the HipA toxin. (B) Upon nitrogen starvation (i.e. glutamine deprivation), the GlnD pathway is activated and promotes the phosphorylation of the σ54-dependent response regulator regulator NtrC, which, in turn, enhances relA transcription. (C) The Acyl Carrier Protein (ACP) is a fatty acid sensor that binds the TGS domain of SpoT and stimulates its synthetase activity according to the fatty acid status of the cell. (D) Rsd and CgtA regulate the hydrolase activity of SpoT. Whereas Rsd induces the hydrolase activity of SpoT during carbon downshift in a phosphotransferase system-dependent (PTS-dependent) manner, CgtA stimulates (p)ppGpp hydrolysis in nutrient-rich environments. In each figure, solid and dashed lines, respectively, indicate direct and indirect processes. Red and blue lines represent stressful and non-stressful conditions, respectively.
